RPS23: innate immunity interactions
Curated in InnateDB. Organism: Homo sapiens.

EEB physically associates with RPS23 (physical association). anti bait coimmunoprecipitation, epithelial cell, prostate gland, PMID 24457600